# pga1

Organism: Schizosaccharomyces pombe
Source: Gene Ontology annotations (PomBase)

Targets (1):
- gpi18 (SPAC18B11.05), dolichyl-phosphate-mannose--glycolipid alpha-mannosyltransferase PIGV: target of enzyme regulator activity, orthology, during or as part of GPI anchor biosynthetic process

Regulator gene: SPAC167.09, GPI-mannosyltransferase II complex subunit Pga1
